Reaction: PMF [side 1] + benzaldehyde [side 1] = PMF [side 2] + benzaldehyde [side 2]
Mass and charge balanced. Transport between compartments.
Compounds:
- PMF (MNXM01; mnx:PMF), H, charge 1, SMILES [H+]
- benzaldehyde (MNXM371; chebi:17169), C7H6O, charge 0, SMILES O=CC1=CC=CC=C1

The same reaction in each source database:
- BiGG: H+ [cytosol] + Benzaldehyde [cytosol] = H+ [periplasm] + Benzaldehyde [periplasm]

Names: Benzaldehyde transport in via proton symport (periplasm)

Source identifiers: BiGG BZALt2pp
MetaNetX MNXR96363
